RHEA:47552: glycodeoxycholate + H2O = deoxycholate + glycine

Left side:
- glycodeoxycholate: CHEBI:82982; formula C26H42NO5, charge -1; SMILES C[C@H](CCC(=O)NCC(=O)[O-])[C@H]1CC[C@H]2[C@@H]3CC[C@@H]4C[C@H](O)CC[C@]4(C)[C@H]3C[C@H](O)[C@]12C
- H2O [water]: CHEBI:15377; formula H2O, charge 0; SMILES O
Right side:
- deoxycholate: CHEBI:23614; formula C24H39O4, charge -1; SMILES C[C@H](CCC(=O)[O-])[C@H]1CC[C@H]2[C@@H]3CC[C@@H]4C[C@H](O)CC[C@]4(C)[C@H]3C[C@H](O)[C@]12C
- glycine [glycine zwitterion]: CHEBI:57305; formula C2H5NO2, charge 0; SMILES [NH3+]CC(=O)[O-]
Reaction SMILES (left to right): [H][C@]12CC[C@]3([H])[C@]([H])(C[C@H](O)[C@@]4(C)[C@@]3([H])CC[C@]4([H])[C@H](C)CCC(=O)NCC(=O)[O-])[C@@]1(C)CC[C@@H](O)C2.[H]O[H]>>[H][C@]12CC[C@]3([H])[C@]([H])(C[C@H](O)[C@@]4(C)[C@@]3([H])CC[C@]4([H])[C@H](C)CCC(=O)[O-])[C@@]1(C)CC[C@@H](O)C2.[NH3+]CC(=O)[O-]
Status: approved, chemically balanced.

Enzymes curated in Swiss-Prot (6 proteins, 6 organisms):
- Bifidobacterium longum: bsh, Bile salt hydrolase/transferase (Q9KK62; physiological direction left-to-right; experimental; PMID:10831430, PMID:16905539)
- Lactiplantibacillus plantarum (strain ATCC BAA-793 / NCIMB 8826 / WCFS1) (Lactobacillus plantarum): cbh, Bile salt hydrolase/transferase (Q06115; physiological direction left-to-right; experimental; PMID:1476424)
- Lactobacillus gasseri (strain ATCC 33323 / DSM 20243 / BCRC 14619 / CIP 102991 / JCM 1131 / KCTC 3163 / NCIMB 11718 / NCTC 13722 / AM63): bsh, Conjugated bile acid hydrolase (A0A805Z5R7; physiological direction left-to-right; experimental; PMID:34066735)
- Bifidobacterium animalis subsp. lactis (strain AD011): bsh, Bile salt hydrolase/transferase (B8DUI5; physiological direction left-to-right; by similarity)
- Bifidobacterium longum subsp. longum (strain ATCC 15707 / DSM 20219 / JCM 1217 / NCTC 11818 / E194b): bsh, Bile salt hydrolase/transferase (P0DXD2; physiological direction left-to-right; by similarity)
- Clostridium perfringens (strain 13 / Type A): cbh, Bile salt hydrolase/transferase (P54965; physiological direction left-to-right; by similarity)

Literature: PMID:10831430
